Regulon: NagR regulon
Organism: Listeria welshimeri serovar 6b str. SLCC5334
Source: RegPrecise 3
Regulator type: Transcription factor
Size: 6 genes in 4 operons
Method: comparative genomics reconstruction; positions are relative to the first gene's start codon
Biological process: N-acetylglucosamine utilization
Effector: N-acetylglucosamine-6-phosphate
Regulator family: GntR/Others
Regulator locus tag: lwe0940
Regulog: NagR - Listeriaceae

Regulated operons:
Operon pfk
  Sites: TCATTGGTATACACCAAAGA at -244 (score 4.8); TCACAAGTATAGACCGATTA at -203 (score 4.5); TAATAGGAATAGACCAATAC at -149 (score 5.1)
  pfk (lwe1584): 6-phosphofructokinase (EC 2.7.1.11)
Operon fbp
  Site: CTTTTTGTATAGACCAATTT at -95 (score 5.1)
  fbp (lwe0821): Fructose-1,6-bisphosphatase, Bacillus type (EC 3.1.3.11)
Operon COG3469
  Site: GAATTGGTCTATATCAATTT at -123 (score 5.4)
  COG3469 (lwe1902): Chitinase (EC 3.2.1.14)
Operon nagA-nagB-nagR
  Site: TAATTGGTATAGACCGATTT at -39 (score 6)
  nagA (lwe0938): N-acetylglucosamine-6-phosphate deacetylase (EC 3.5.1.25)
  nagB (lwe0939): Glucosamine-6-phosphate deaminase (EC 3.5.99.6)
  nagR (lwe0940): Transcriptional regulator of N-Acetylglucosamine utilization, GntR family
